Organism: Mus musculus

Ligands in cell-cell communication lists:
1. Il13 (Interleukin-13): listed by LIANA mouse consensus
2. Il4 (Interleukin-4): listed by LIANA mouse consensus

Receptor: Il13ra1+Il4ra